pgsA1 (Putative cardiolipin synthase, P9WPG5), Mycobacterium tuberculosis H37Rv

Lipid metabolism enzyme curated in SwissLipids (SLP:000001157). Curated reactions: 1.

- 1,2-dihexadecanoyl-sn-glycero-3-CDP + myo-inositol => 1,2-dihexadecanoyl-sn-glycero-3-phospho-1D-myo-inositol + CMP(2-) + H+ [RHEA:40412]